enterobacterial common antigen biosynthesis

Organisms with evidence: Escherichia coli K-12 substr. MG1655
Source: MetaCyc

Reactions in order:
1. UDP-N-acetyl-α-D-glucosamine + di-trans,octa-cis-undecaprenyl phosphate => N-acetyl-α-D-glucosaminyldiphospho-ditrans,octacis-undecaprenol + UMP (EC 2.7.8.33; GLCNACPTRANS-RXN)
   enzyme: UDP-N-acetylglucosamine—undecaprenyl-phosphate N-acetylglucosaminephosphotransferase [Bacillus subtilis], encoded by tagO (BSU35530); inhibited by a tunicamycin; located in plasma membrane (sensu Gram-positive Bacteria)
   enzyme: UDP-N-acetylglucosamine—undecaprenyl-phosphate N-acetylglucosaminephosphotransferase [Escherichia coli], encoded by rfe (b3784); cofactors: Mg2+; activated by CHAPS; inhibited by a tunicamycin; located in inner membrane (sensu Gram-negative Bacteria), cell wall (sensu Gram-negative Bacteria)
   enzyme: UDP-N-acetylglucosamine—undecaprenyl-phosphate N-acetylglucosaminephosphotransferase [Staphylococcus aureus], encoded by tarO (X5EH87); inhibited by a tunicamycin
   enzyme: undecaprenyl-phosphate N-acetylglucosaminyl 1-phosphate transferase [Bacillus subtilis], encoded by tarO (Q3V4K4); inhibited by a tunicamycin
   enzyme: UDP-N-acetylglucosamine—undecaprenyl-phosphate N-acetylglucosaminephosphotransferase, gene not recorded
   enzyme: UDP-N-acetylglucosamine-undecaprenyl-phosphate N-acetylglucosaminephosphotransferase [Escherichia coli], encoded by wecA
2. UDP-N-acetyl-α-D-mannosaminuronate + N-acetyl-α-D-glucosaminyldiphospho-ditrans,octacis-undecaprenol => N-acetyl-β-D-mannosaminuronyl-(1→4)-N-acetyl-α-D-glucosaminyl-diphospho-ditrans,octacis-undecaprenol + UDP + H+ (EC 2.4.1.180; UDPMANACATRANS-RXN)
   enzyme: UDP-N-acetyl-D-mannosaminuronic acid transferase [Escherichia coli], encoded by rffM (b3794)
3. dTDP-4-acetamido-4,6-dideoxy-α-D-galactose + N-acetyl-β-D-mannosaminuronyl-(1→4)-N-acetyl-α-D-glucosaminyl-diphospho-ditrans,octacis-undecaprenol => H+ + (enterobacterial common antigen)-undecaprenyl diphosphate + dTDP (EC 2.4.1.325; FUC4NACTRANS-RXN)
   enzyme: TDP-N-acetylfucosamine:lipid II N-acetylfucosaminyltransferase [Escherichia coli], encoded by wecF (b4481); located in inner membrane (sensu Gram-negative Bacteria)
4. (enterobacterial common antigen)-undecaprenyl diphosphate + H+ [out] => (enterobacterial common antigen)-undecaprenyl diphosphate [out] + H+ (EC 7.5.99; TRANS-RXN0-279)
   enzyme: lipid IIIECA flippase [Escherichia coli], encoded by wzxE (b3792); located in inner membrane (sensu Gram-negative Bacteria)
5. 2 (enterobacterial common antigen)-undecaprenyl diphosphate => enterobacterial common antigen + di-trans,octa-cis-undecaprenyl diphosphate + H+ (EC 2.4.99.-; RXN-22149)
   no enzyme is linked to this step in the database

Genes (7): tagO, rfe, tarO, wecA, rffM, wecF, wzxE

Identifier: ECASYN-PWY
Synonyms: ECA biosynthesis
Pathway class: Polysaccharide Biosynthesis
Part of: superpathway of enterobacterial common antigen biosynthesis
Linked pathways: UDP-N-acetyl-α-D-mannosaminuronate -> UDP-N-acetyl-alpha-D-mannosaminouronate biosynthesis; dTDP-4-acetamido-4,6-dideoxy-α-D-galactose -> dTDP-N-acetylthomosamine biosynthesis; UDP-N-acetyl-α-D-glucosamine -> UDP-N-acetyl-D-glucosamine biosynthesis I
Expected taxonomic range: Enterobacteriaceae
References: PMID 9811644, 2166030

Summary:
Enterobacterial common antigen (ECA) is an outer membrane glycolipid common to all members of Enterobacteriaceae. The carbohydrate portion consists of N-acetyl-glucosamine, N-acetyl-D-mannosaminuronic acid and 4-acetamido-4,6-dideoxy-D-galactose. These amino sugars form trisaccharide repeat units which are part of linear heteropolysaccharide chains [PMID 2166030].
